Pathway figure: Proposed working model of miR-139-5p and PMP22 in the regulation of gastric cancer
Paper: MiR-139-5p negatively regulates PMP22 to repress cell proliferation by targeting the NF-κB signaling pathway in gastric cancer. Jingjing Hou, et al. Int J Biol Sci. 2020;16(7):1218-1229. PMC7053325, F7
Text mining of the figure suggests these Homo sapiens genes: PMP22, NFKB1, NFKB2, REL, RELA, RELB

Caption: Proposed working model of miR-139-5p and PMP22 in the regulation of gastric cancer. MiR-139-5p negatively regulates PMP22 to repress cell proliferation by targeting the NF-κB signaling pathway in gastric cancer.
